MNXR195122: leucyl aminopeptidase

Reaction: L-leucine (MNXM1106761) + L-tyrosine (MNXM76) = Leu-Tyr (MNXM18919) + H2O (WATER)
Mass and charge balanced.
EC numbers: 3.4.11.1 (leucyl aminopeptidase)

The same reaction in each source database:
- SABIO-RK 15734: H2O + Leu-Tyr = L-Leucine + L-Tyrosine
